MNXR161836: Phospholipid: diacylglycerol acyltransferase (18:1(9Z)/16:0/16:1(9Z))

Reaction: 1-14:0-2-lysophosphatidylcholine + Triacylglycerol (18:1(9Z)/16:0/16:1(9Z)) = Phosphatidylcholine(14:0/16:1(9Z)) + 1,2-Diacyl-sn-glycerol (1-(9Z)-octadecenoyl,2-hexadecanoyl, 18:1(9Z)/16:0)
Not balanced or not checked.

The same reaction in each source database:
- BiGG PLDAGAT_OLE_PALM_HDE_PC_1_c (Phospholipid: diacylglycerol acyltransferase (18:1(9Z)/16:0/16:1(9Z))): 1-14:0-2-lysophosphatidylcholine + Triacylglycerol (18:1(9Z)/16:0/16:1(9Z)) = 1,2-Diacyl-sn-glycerol (1-(9Z)-octadecenoyl,2-hexadecanoyl, 18:1(9Z)/16:0) + Phosphatidylcholine(14:0/16:1(9Z))
